Reaction: Dodecanoyl-[acyl-carrier protein] (MNXM726234) [side 1] = Dodecanoyl-[acyl-carrier protein] (MNXM726234) [side 2]
Mass and charge balanced. Transport between compartments.
Compounds:
- Dodecanoyl-[acyl-carrier protein] (MNXM726234; keggC:C05223), C12H23OS*, charge 0, SMILES [*]SC(=O)CCCCCCCCCCC

The same reaction in each source database:
- BiGG: Dodecanoyl-ACP (n-C12:0ACP) [cytosol] = Dodecanoyl-ACP (n-C12:0ACP) [mitochondrion]

Names: Fatty acyl ACP mitochondrial transport

Source identifiers: BiGG FA120ACPtm
MetaNetX MNXR99088
